A biochemical reaction

Equation
CDP-4-dehydro-3,6-dideoxy-D-glucose epimer + NADPH + H+ <=> CDP-ascarylose + NADP+

Compounds
NADPH (C00005, C21H30N7O17P3)
NADP+ (C00006, C21H29N7O17P3)
H+ (C00080, H)
CDP-4-dehydro-3,6-dideoxy-D-glucose epimer (C17326, C15H23N3O14P2)
CDP-ascarylose (C17327, C15H25N3O14P2)

Substrate-product pairs
NADPH / NADP+ (RC00001)
CDP-4-dehydro-3,6-dideoxy-D-glucose epimer / CDP-ascarylose (RC00154)

Pathways
Biosynthesis of various nucleotide sugars (map00541)
Metabolic pathways (map01100)
Biosynthesis of nucleotide sugars (map01250)

Modules
CDP-Asc biosynthesis, Glc-1P => CDP-Asc (M01031)

The reaction described above: CDP-ascarylose:NADP+ 4-oxidoreductase
KEGG reaction R08710

Enzymes
(EC 1.1.1.-)

Orthologs
CDP-3, 6-dideoxy-D-glycero-L-glycero-4-hexulose-4-reductase (ascF, K15858)

Comment
NADH (see R08709)
